Mordant Yellow 3: biotransformation pathway (enviPath, EAWAG-BBD)

Sulfonated azo compounds such as Mordant Yellow 3 are widely used as dyes for textiles, food, and cosmetics industries. Both aromatic sulfonic acids and azo groups are rare among natural products and thus confer a xenobiotic character to sulfonated azo dyes. In conventional sewage plants, certain aromatic compounds carrying sulfonic acid groups as substituents resist biodegradation or are incompletely degraded. [http://www.ncbi.nlm.nih.gov/pubmed/1781678|Haug et al. (1991)] found that Pseudomonas sp. BN6 mineralised Mordant Yellow 3 to produce stoichiometric amounts of 6-Amino-2-naphthalenesulfonic acid (6A2NS) and 5-Aminosalicylate(5AS) that were excreted into the growth media (under anoxic growth conditions). The enzyme catalysing this reduction is a highly non-specific azo reductase. Products of this step in turn become substrates for further degradation via the aerobic 6-Amino-2-naphthalene sulfonic acid pathway, initiated by naphthalene 1,2-dioxygenase. This versatile enzyme has many other catalytic abilities, which are documented in a table of the Reactions of Naphthalene 1,2-Dioxygenase. Various biological systems have also been known to posess the capability to cleave the azo bond reductively under anaerobic conditions. In mammalian tissues, azo reductase activity is primarily found in the liver. Consequently intestinal flora have also been found to reduce azo bonds, namely Streptococcus faecalis. The degradative process for 6-Amino-2-Naphthalene sulfonic acid as well as 5 Aminosalicylate are both aerobic processes that are performed by two strains in conjunction namely Pseudomonas sp. BN6 and Pseudomonas sp. BN9. Strain BN6 under aerobic conditions catalyses the conversion of 6A2NS to 5AS with the release of pyruvate as an energy source. Strain BN9 (again under aerobic growth conditions) was found to be responsible for the biotransformation of 5AS to Fumarate and Pyruvate ([http://www.ncbi.nlm.nih.gov/pubmed/8336104|Stolz and Knackmuss, 1992]). 5 AS which is identified as an intermediate in the bacterial degradation of aminonaphthalenesulfonates, has furtheremore been identified as an active agent in many drugs being developed for treatment of ulcerative colitis.